# YegW regulon

Organism: Escherichia coli K-12 MG1655
Source: RegulonDB 14.5
Regulator type: transcription factor
Targets: 3 genes (0 activated, 3 repressed, 0 both)
Site symmetry: inverted-repeat

Regulated transcription units and genes:
- yegTUV: yegT, putative transporter YegT; yegU, putative ADP-ribosylglycohydrolase YegU; yegV, putative sugar kinase YegV
    repressor; weak evidence (high-throughput chip-chip evidence; electrophoretic mobility shift assay with purified protein evidence; northern blot for expression pattern analysis evidence). PMID 38257942

Encoded by: yegW
Also called: GgaR; YegW
Active forms: YegW
Inactive forms: YegW-ADP-α-D-glucose
Effectors that inactivate it: ADP-α-D-glucose
